Heinz body anemia
KEGG disease H02868
Category: Hematologic disease

Heinz body anemia can present with symptoms including jaundice, dyspnea, tachycardia, hematuria, fatigue, and even hypotension. Heinz bodies are inclusions of irreversibly denatured hemoglobin attached to the erythrocyte cell membrane. They are indicative of oxidative injury to the erythrocyte. Oxidative damage may be incurred by external substances or due to hereditary enzyme or hemoglobin defects. It has been reported that congenital Heinz body hemolytic anemia is caused by unstable hemoglobins such as Hb Bristol, Hb Wien, Hb Toyama, and Hb Bibba.

## Genes
HBB (hemoglobin subunit beta)
HBA1 (hemoglobin subunit alpha 1)
HBA2 (hemoglobin subunit alpha 2)

## Classification
Human diseases in ICD-11 classification > 03 Diseases of the blood or blood-forming organs > Anaemias or other erythrocyte disorders > Haemolytic anaemias > Congenital haemolytic anaemia > 3A1Y  Other specified congenital haemolytic anaemia

## Cross-references
ICD-11: 3A1Y
MeSH: C563030
OMIM: 140700

## References
Rees DC et al. A novel silent posttranslational mechanism converts methionine to aspartate in hemoglobin Bristol (beta 67[E11] Val-Met->Asp). Blood 88:341-8 (1996) PMID:8704193 [HBB]
Hilbert S et al. Hemolytic anemia due to the unstable hemoglobin Wien: manifestations and long-term course in the largest pedigree identified to date. Haematologica 105:e253-e255 (2020) PMID:32029504 [HBB]
Ohba Y et al. Hyperunstable hemoglobin Toyama [alpha 2 136(H19)Leu----Arg beta 2]: detection and identification by in vitro biosynthesis with radioactive amino acids. Hemoglobin 11:539-56 (1987) PMID:2833478 [HBA1]
Prchal JT et al. Hb Bibba or alpha 2 136(H19)Leu-->Pro beta 2 in a Caucasian family from Alabama. Hemoglobin 19:151-64 (1995) PMID:7558871 [HBA2]
Herman TF et al. Heinz Body. StatPearls(2025)
DACIE JV et al. HEREDITARY HEINZ-BODY ANAEMIA. A REPORT OF STUDIES ON FIVE PATIENTS WITH MILD ANAEMIA. Br J Haematol 10:388-402 (1964) doi:10.1111/j.1365-2141.1964.tb00715.x
